reprimo, TP53-dependent G2 arrest mediator candidate
KEGG ortholog K10128
Symbol: RPRM

Pathways
* p53 signaling pathway (map04115)

Genes in model organisms
* Homo sapiens (human): RPRM
* Mus musculus (house mouse): Rprm
* Rattus norvegicus (rat): Rprm
* Danio rerio (zebrafish): rprmb, rprm3, rprma
